Reaction: NADP+ + Coniferyl alcohol <-> H+ + NADPH + Coniferaldehyde (SABIO-RK)

Arabidopsis thaliana: cinnamyl-alcohol dehydrogenase (EC 1.1.1.195).
  - Coniferaldehyde + H+ + NADPH => Coniferyl alcohol + NADP+; rate law Michaelis-Menten; recombinant; pH 6.25, 30 °C; concentration(Coniferaldehyde) 0 to 0.0004 M, concentration(NADPH) 0.0004 M, Km(Coniferaldehyde) 6.5e-05 M, concentration(unknown compound) 0.008 to 0.36 mg/ml, Vmax 2.68e-05 katal g^-1, kcat/Km(Coniferaldehyde) 3.2e+04 M^-1 s^-1, kcat 2.1 s^-1
  - H+ + NADPH + Coniferaldehyde => NADP+ + Coniferyl alcohol; rate law Michaelis-Menten; recombinant; pH 6.25, 30 °C; concentration(NADPH) 0.0004 M, kcat/Km(Coniferaldehyde) 3.48e+05 M^-1 s^-1, kcat 12.19 s^-1, concentration(Coniferaldehyde) 1e-05 to 0.0002 M, Vmax 0.0001574 katal g^-1, Km(Coniferaldehyde) 3.5e-05 M, concentration(unknown compound) 0.008 to 0.36 mg/ml
  - NADPH + H+ + Coniferaldehyde => NADP+ + Coniferyl alcohol; rate law Michaelis-Menten; recombinant; pH 6.25, 30 °C; Km(Coniferaldehyde) 0.000452 M, Vmax 8e-06 katal g^-1, concentration(Coniferaldehyde) 7.6e-05 to 0.0004 M, concentration(unknown compound) 0.008 to 0.36 mg/ml, concentration(NADPH) 0.0004 M, kcat/Km(Coniferaldehyde) 1400 M^-1 s^-1, kcat 0.65 s^-1
  - NADPH + Coniferaldehyde + H+ => Coniferyl alcohol + NADP+; rate law Michaelis-Menten; recombinant; pH 6.25, 30 °C; kcat/Km(Coniferaldehyde) 1100 M^-1 s^-1, Vmax 4.8e-06 katal g^-1, kcat 0.39 s^-1, concentration(NADPH) 0.0004 M, concentration(unknown compound) 0.008 to 0.36 mg/ml, Km(Coniferaldehyde) 0.000362 M, concentration(Coniferaldehyde) 7.6e-05 to 0.0004 M
  - Coniferaldehyde + H+ + NADPH => NADP+ + Coniferyl alcohol; rate law Michaelis-Menten; recombinant; pH 6.25, 30 °C; concentration(NADPH) 0.0004 M, concentration(Coniferaldehyde) 7.6e-05 to 0.0004 M, Km(Coniferaldehyde) 0.000141 M, kcat 0.44 s^-1, concentration(unknown compound) 0.008 to 0.36 mg/ml, kcat/Km(Coniferaldehyde) 3100 M^-1 s^-1, Vmax 5.6e-06 katal g^-1
Arabidopsis thaliana: cinnamyl-alcohol dehydrogenase (EC 1.1.1.195), CAD7 (Q02971). Source: Functional reclassification of the putative cinnamyl alcohol dehydrogenase multigene family in Arabidopsis (PMID 14745009).
  - NADPH + H+ + Coniferaldehyde => Coniferyl alcohol + NADP+; cofactor Zn2+; rate law Michaelis-Menten; recombinant; pH 6.25, 30 °C; concentration(NADPH) 0.0004 M, concentration(unknown compound) 0.008 to 0.36 mg/ml, Vmax 1.3e-05 katal g^-1, concentration(Coniferaldehyde) 7.6e-05 to 0.0004 M, Km(Coniferaldehyde) 0.000675 M, kcat 0.99 s^-1, kcat/Km(Coniferaldehyde) 1500 M^-1 s^-1
Mycobacterium bovis: alcohol dehydrogenase (NADP+) (EC 1.1.1.2), adhC (P0A4X1). Source: Overexpression, purification and characterization of Mycobacterium bovis BCG alcohol dehydrogenase (PMID 10336611).
  - NADPH + H+ + Coniferaldehyde => Coniferyl alcohol + NADP+; rate law Michaelis-Menten; recombinant; pH 7.3, 22 °C; kcat/Km(Coniferaldehyde) 2.7e+04 M^-1 s^-1, kcat 3.8 ± 0.6 s^-1, concentration(NADPH) 0.00025 M, Km(Coniferaldehyde) 0.000145 ± 4e-05 M
Oryza sativa: cinnamyl-alcohol dehydrogenase (EC 1.1.1.195), CAD2 (Q6ZHS4). Source: GOLD HULL AND INTERNODE2 encodes a primarily multifunctional cinnamyl-alcohol dehydrogenase in rice (PMID 16443696).
  - H+ + Coniferaldehyde + NADPH => NADP+ + Coniferyl alcohol; tissue root; rate law Michaelis-Menten; recombinant; pH 8.8, 30 °C; Vmax 3.29e-05 ± 1.7e-06 katal g^-1, specific enz. activity 2.33e-05 ± 1e-06 katal g^-1, kcat/Km(Coniferaldehyde) 2.886e+05 M^-1 s^-1, concentration(NADPH) 0.0002 M, concentration(Coniferaldehyde) 1e-05 to 0.0002 M, concentration(unknown compound) 0.002 mg/ml, Km(Coniferaldehyde) 4.4e-06 ± 2e-07 M, kcat 1.3 ± 0.1 s^-1
Populus tremuloides: cinnamyl-alcohol dehydrogenase (EC 1.1.1.195), Q94G59. Source: Structural and kinetic basis for substrate selectivity in Populus tremuloides sinapyl alcohol dehydrogenase (PMID 15829607).
  - NADPH + Coniferaldehyde + H+ => NADP+ + Coniferyl alcohol; rate law Michaelis-Menten; recombinant; pH 6.25, 30 °C; concentration(Coniferaldehyde) 0 to 0.0008 M, concentration(NADPH) 0.0004 M, Vmax 3.983e-07 ± 4.333e-08 M s^-1, kcat/Km(Coniferaldehyde) 2.083e+05 M^-1 s^-1, concentration(unknown compound) 2.45e-08 M, Km(Coniferaldehyde) 7.8e-05 ± 1.6e-05 M, kcat 16.26 s^-1
  - Coniferaldehyde + H+ + NADPH => NADP+ + Coniferyl alcohol
  - NADPH + H+ + Coniferaldehyde => Coniferyl alcohol + NADP+
  - NADPH + H+ + Coniferaldehyde => NADP+ + Coniferyl alcohol